Reaction: H+ + NADPH + Cyclohex-1-ene-1-carboxyl-CoA <-> NADP+ + Cyclohexane-1-carboxyl-CoA (SABIO-RK)
KEGG Reaction: R12453
MetaNetX Reaction: MNXR131975
Rhea Reaction: 59989 59988 59991 59990
MetaCyc Reaction: RXN-20430

Streptomyces collinus: Acting on the CH-CH group of donors (EC 1.3), chcA (P95727). Source: Cloning and characterization of the gene encoding 1-cyclohexenylcarbonyl coenzyme A reductase from Streptomyces collinus (PMID 8955309).
  - NADPH + H+ + Cyclohex-1-ene-1-carboxyl-CoA => Cyclohexane-1-carboxyl-CoA + NADP+; recombinant; pH 7.3; Km(Cyclohex-1-ene-1-carboxyl-CoA) 2.5e-05 ± 1e-06 M, Vmax 0.000125 ± 8.333e-06 mol s^-1 g^-1